4-aminocrotonic acid
Drosophila melanogaster, Comparative Toxicogenomics Database, MeSH C055331

Interactions in context:
- 4-aminocrotonic acid results in increased activity of [GRD protein binds to LCCH3 protein] (PMID 15148245)
